Curated chemical-gene interactions, Comparative Toxicogenomics Database
Organism: Danio rerio

Effects on cell and tissue processes:
- [[Cadmium co-treated with [Polypropylenes results in increased abundance of Microplastics]] affects metabolic process] which results in increased abundance of the compound, in Intestines (PMID 39288879)
- [[Cadmium co-treated with [Polyvinyl Chloride results in increased abundance of Microplastics]] affects metabolic process] which results in increased abundance of the compound, in Intestines (PMID 39288879)

Compound: Epitestosterone (MeSH D004845)
